Pathway: NAD(+) biosynthesis
Organism: Acholeplasma laidlawii (strain PG-8A)

Class: Cofactor biosynthesis

Sub-pathway: deamido-NAD(+) from nicotinate D-ribonucleotide
Step 1 of 1: Probable nicotinate-nucleotide adenylyltransferase, gene nadD (ACL_0557), UniProt A9NFP5, EC 2.7.7.18
  nicotinate beta-D-ribonucleotide + ATP + H(+) = deamido-NAD(+) + diphosphate [RHEA:22860]
  Evidence for the pathway: by sequence model
